# dme-miR-288-3p

Organism: Drosophila melanogaster
Source: miRTarBase
Content: experimentally tested microRNA to target interactions; genes are those of the organism named

Tested and not found to be a functional target (1):
- dpr10 (defective proboscis extension response 10): Luciferase reporter assay; PMID 15738385
